# Ras GTPase-activating protein-binding protein 1 (gene G3BP, UniProt Q32LC7, BMDBP01593)

Organism: Bos taurus
Type: enzyme
EC: 3.6.4.12, 3.6.4.13
General function: Involved in ATP binding
Specific function: ATP- and magnesium-dependent helicase. Unwinds preferentially partial DNA and RNA duplexes having a 17 bp annealed portion and either a hanging 3' tail or hanging tails at both 5'- and 3'-ends. Unwinds DNA/DNA, RNA/DNA, and RNA/RNA substrates with comparable efficiency. Acts unidirectionally by moving in the 5' to 3' direction along the bound single-stranded DNA. Phosphorylation-dependent sequence-specific endoribonuclease in vitro. Cleaves exclusively between cytosine and adenine and cleaves MYC mRNA preferentially at the 3'-UTR. May be a regulated effector of stress granule assembly.

## Associated metabolites
Magnesium